Guanofuracin
KEGG drug D02526
Also called: Guanofuracin (TN)

## Properties
- Formula: C6H7N5O3. HCl
- Exact mass: 233.0316
- Mol weight: 233.6124

## Efficacy
- Antibacterial

## Cross-references
- CAS: 946-48-5
- PubChem: 17396700
- LigandBox: D02526
- NIKKAJI: J262.813I
